Organism: Homo sapiens
Source: PhosphoSitePlus regulatory sites

Modified sites with a known effect (2):
- S291 phosphorylation: TYVNNSPsPGFNSSH | function: activity, inhibited; phosphorylation | process: transcription, inhibited | PMID 19237534; 20682773
- S309 phosphorylation: SLGEGNGsPNHQPEP | function: activity, inhibited | process: cell cycle regulation; transcription, inhibited | PMID 19237534; 20682773

Protein: TFCP2 (transcription factor CP2)
Protein type: DNA-binding; Transcription factor
UniProt: Q12800
